Reaction: Chondroitin sulfate C (GalNAc6S-GlcA) proteoglycan + H2O = Protein serine + Chondroitin sulfate C (GalNAc6S-GlcA), free chain
Not balanced or not checked.
Compounds:
- Chondroitin sulfate C (GalNAc6S-GlcA) proteoglycan (MNXM7172; biggM:cspg_c)
- H2O (WATER; mnx:WATER), H2O, charge 0, SMILES [H]O[H]
- Protein serine (MNXM728739; chebi:8572), C4H6N2O3*2, charge 0, SMILES [*]NC(=O)[C@H](CO)NC([*])=O
- Chondroitin sulfate C (GalNAc6S-GlcA), free chain (MNXM8405; biggM:cs_c)

The same reaction in each source database:
- BiGG: Protein-linked serine residue (glycosaminoglycan attachment site) + Chondroitin sulfate C (GalNAc6S-GlcA), free chain = Chondroitin sulfate C (GalNAc6S-GlcA) proteoglycan + H2O H2O

Names: Chondroitin sulfate C proteoglycan protease, lysosome (endosome)

Source identifiers: BiGG CSCPASEly
MetaNetX MNXR96923
